Role of the farnesoid X receptor (FXR) and bile acids
Integrated Datasets of Proteomic and Metabolomic Biomarkers to Predict Its Impacts on Comorbidities of Type 2 Diabetes Mellitus. Amrita K Cheema, et al. Diabetes Metab Syndr Obes. 2020;13:2409-2431. PMC7354282, Figure 2

Role of the farnesoid X receptor (FXR) and bile acids. Network displays DRGs, which are upregulated (red) and downregulated (green) genes. The figure shows the role of these DRGs in activation (A), expression (E), correlation (CO), localization (LO), phosphorylation (P), transcription (T), translocation (TR), regulatory binding (RB), inhibition (I), and molecular cleavage (M), which induces the nuclear farnesoid X receptor (FXR) or NR1H4 (nuclear receptor subfamily 1, group H, member 4) with its effect on the suppression of cholesterol 7 alpha-hydroxylase (CYP7A1), the rate-limiting enzymes of bile acid synthesis from cholesterol.Abbreviation: CP, canonical pathway.

Candidate Homo sapiens genes, from OCR of the figure and alias matching: CP, ROBO4, NR1H4, APOC2, TP53, APOE, ATR, RBP4, CLU, APOA2, EGFR, RXRB, RXRG, RXRA, MAPK14, MAPK3, MAPK8, MAPK11, MAPK13, MAPK12, MAPK1, MAPK9, MAPK10, MAK, APOC3, APOC1, APOA1, APOB, APOH
